Xpo4: innate immunity interactions
Curated in InnateDB. Organism: Mus musculus.

- Eed interacts with Xpo4 (physical association). coimmunoprecipitation, stem cell, embryo, PMID 24457600; affinity chromatography technology, PMID 24457600